Pathway figure: Ascorbic acid induces salivary gland function through TET2/acetylcholine receptor signaling in aging SAMP1/Klotho (-/-) mice
Paper: Ascorbic acid induces salivary gland function through TET2/acetylcholine receptor signaling in aging SAMP1/Klotho (-/-) mice. Nguyen Khanh Toan, et al. Aging (Albany NY). 2022 Aug 15;14(15):6028-6046. PMC9417236, F8
Automatic matches of the figure's words to Homo sapiens gene names (unchecked): TET2

Caption: Schematic pathway for the metabolism and roles of ascorbic acid in salivary glands. In most mammals, glycogenolysis, as a major source of UDP-glucuronic acid, leads to ascorbic acid synthesis. The glycogenolysis pathway is involved in the metabolism of glucose under normal and disease conditions and in the regulation of physiological functions. D-Glucose is converted into L-ascorbic acid via D-glucuronic acid, L-gulonic acid, and 2-keto-L-gulonolactone as intermediates. Ascorbic acid stimulates TET2 activity by promoting the recycling of inactive oxidized ferric iron (Fe3+) to actively reduced ferrous iron (Fe2+) in vitro and in vivo. Activation/expression of TET2 is indirectly involved in the expression of muscarinic and adrenergic receptors in salivary glands through global DNA demethylation. Ascorbic acid-induced TET2 promotes the expression of muscarinic and adrenergic receptors, which induce Ca2+signaling, thereby inducing salivary gland functional protein and ultimately maintaining saliva secretion.
